Pyruvate Metabolism in Escherichia coli S88
Subsystem of iECS88_1305, a genome-scale metabolic model of Escherichia coli S88. It holds 11 reactions and 27 genes.

- Acetate + ATP <=> Acetyl phosphate + ADP in the cytosol. Acetate kinase (EC 2.7.2.15, 2.7.2.1), encoded by tdcD [ECS88_3508] or ackA [ECS88_2443] or purT [ECS88_1905]. Rhea 11354, 11355; KEGG R00315; MetaNetX MNXR95269.
- Acetyl-CoA + Phosphate <=> Acetyl phosphate + CoA in the cytosol. Phosphotransacetylase (EC 2.3.1.8), encoded by pta [ECS88_2444] or eutI [ECS88_2637]. Rhea 19521, 19523; KEGG R00230; MetaNetX MNXR103319.
- Acetate + ATP + CoA => Acetyl-CoA + AMP + Diphosphate in the cytosol. Acetyl-CoA synthetase (EC 6.2.1.1), encoded by acs [ECS88_4562]. Rhea 23179, 23178; KEGG R00235; MetaNetX MNXR95413.
- Acetaldehyde + CoA + NAD+ <=> Acetyl-CoA + H+ + NADH in the cytosol. Acetaldehyde dehydrogenase (acetylating) (EC 1.2.1.10), encoded by adhE [ECS88_1308]. Rhea 23290, 23291; KEGG R00228; MetaNetX MNXR95210.
- CoA + 2 Flavodoxin semi oxidized + Pyruvate <=> Acetyl-CoA + CO2 + 2 Flavodoxin reduced + H+ in the cytosol. Pyruvate synthase, encoded by (fldA [ECS88_0721] and ydbK [ECS88_1493]) or (fldB [ECS88_3175] and ydbK [ECS88_1493]). MetaNetX MNXR103064.
- Ethanol + NAD+ <=> Acetaldehyde + H+ + NADH in the cytosol. Alcohol dehydrogenase (ethanol) (EC 1.1.1.71, 1.1.1.1), encoded by adhP [ECS88_1572] or adhE [ECS88_1308] or frmA [ECS88_0356]. Rhea 25292, 25290; KEGG R00754; MetaNetX MNXR95725.
- D-Lactate + NAD+ <=> H+ + NADH + Pyruvate in the cytosol. D-lactate dehydrogenase (EC 1.1.1.28), encoded by dld [ECS88_2277] or ldhA [ECS88_1496]. Rhea 16370, 16371; KEGG R00704; MetaNetX MNXR101037.
- CoA + Pyruvate => Acetyl-CoA + Formate in the cytosol. Pyruvate formate lyase (EC 2.3.1.54), encoded by (pflA [ECS88_0930] and tdcE [ECS88_3507]) or (pflD [ECS88_4406] and pflC [ECS88_4407]) or ((pflA [ECS88_0930] and tdcE [ECS88_3507]) and yfiD [ECS88_2753]). Rhea 11847, 11845; KEGG R00212; MetaNetX MNXR102514.
- Formate + H+ => CO2 + Hydrogen in the cytosol. Formate-hydrogen lyase, encoded by fdhF [ECS88_4577] and (hycG [ECS88_2984] and hycF [ECS88_2985] and hycE [ECS88_2986] and hycD [ECS88_2987] and hycC [ECS88_2988] and hycB [ECS88_2989]). Rhea 27611, 27610; MetaNetX MNXR99594. Closed in the default model.
- CoA + Flavodoxin (oxidized) - obsolete + H+ + Pyruvate => Acetyl-CoA + CO2 + Flavodoxin (reduced) - obsolete in the cytosol. Pyruvate flavodoxin oxidoreductase (EC 1.2.7.-, 1.2.7.1), encoded by (fldA [ECS88_0721] and ydbK [ECS88_1493]) or (fldB [ECS88_3175] and ydbK [ECS88_1493]). KEGG R10866; MetaNetX MNXR102515.
- H+ + Oxaloacetate => CO2 + Pyruvate in the cytosol. Oxaloacetate decarboxylase (EC 4.1.1.3, 1.1.1.38, 1.1.1.40), encoded by eda [ECS88_1906]. Rhea 15641, 15642; KEGG R00217; MetaNetX MNXR102097.